Organism: Xanthomonas campestris pv. campestris (strain ATCC 33913 / DSM 3586 / NCPPB 528 / LMG 568 / P 25)

Sub-pathway: GMP from XMP (L-Gln route)
Step 1 of 1: GMP synthase [glutamine-hydrolyzing], gene guaA (XCC2183), UniProt Q8P8Q6, EC 6.3.5.2
  XMP + L-glutamine + ATP + H2O = GMP + L-glutamate + AMP + diphosphate + 2 H(+) [RHEA:11680]
  Function: Catalyzes the synthesis of GMP from XMP.
  Evidence for the pathway: by sequence model

Pathway: GMP biosynthesis (purine metabolism) in Xanthomonas campestris pv. campestris (strain ATCC 33913 / DSM 3586 / NCPPB 528 / LMG 568 / P 25).
